MNXR142708: CDP diacylglycerol serine O phosphatidyltransferae yeast specific mitochondrial

Reaction: 100 CMP + Phosphatidylglycerophosphate (yeast specific) = 100 sn-glycerol 3-phosphate + CDPdiacylglycerol (yeast specific)
Not balanced or not checked.

The same reaction in each source database:
- BiGG CDPDGPm_SC (CDP diacylglycerol serine O phosphatidyltransferae yeast specific mitochondrial): CMP C9H12N3O8P + H+ + 0.01 Phosphatidylglycerophosphate  yeast specific C3840H7144O1300P200 = 0.01 CDPdiacylglycerol  yeast specific C4440H7744N300O1500P200 + Glycerol 3-phosphate
